hsa-miR-5187-3p
Mus musculus, miRTarBase

Content: experimentally tested microRNA to target interactions; genes are those of the organism named

Weak evidence from HITS-CLIP聽, PMID 24038734 (1):
Matcap1
